Dideoxyadenosine
Mus musculus, Comparative Toxicogenomics Database, MeSH D016048

Effects on cell and tissue processes:
- Dideoxyadenosine affects the reaction [Dronabinol affects chemical synaptic transmission], in Prefrontal Cortex, Pyramidal Cells, Neurons (PMID 32329240)
